MNXR174587: Mg2+-ATPase

Reaction: H(+) [side 1] + 1-(9Z-hexadecenoyl)-2-(9Z,12Z,15Z-octadecatrienoyl)-sn-glycero-3-phospho-1D-myo-inositol [side 2] + ADP [side 1] + phosphate [side 1] = 1-(9Z-hexadecenoyl)-2-(9Z,12Z,15Z-octadecatrienoyl)-sn-glycero-3-phospho-1D-myo-inositol [side 1] + ATP [side 1] + H2O [side 1]
Mass and charge balanced. Transport between compartments.
Compounds:
- H(+) (MNXM1; mnx:PROTON), H, charge 1, SMILES [H+]
- 1-(9Z-hexadecenoyl)-2-(9Z,12Z,15Z-octadecatrienoyl)-sn-glycero-3-phospho-1D-myo-inositol (MNXM32517; slm:000018697), C43H74O13P, charge -1, SMILES CC/C=C\C/C=C\C/C=C\CCCCCCCC(=O)O[C@H](COC(=O)CCCCCCC/C=C\CCCCCC)COP(=O)([O-])O[C@@H]1[C@H](O)[C@H](O)[C@@H](O)[C@H](O)[C@H]1O
- ADP (MNXM40333; chebi:456216), C10H12N5O10P2, charge -3, SMILES NC1=NC=NC2=C1N=CN2[C@@H]1O[C@H](COP(=O)([O-])OP(=O)([O-])[O-])[C@@H](O)[C@H]1O
- phosphate (MNXM9; chebi:43474), HO4P, charge -2, SMILES [H]OP(=O)([O-])[O-]
- ATP (MNXM3; chebi:30616), C10H12N5O13P3, charge -4, SMILES NC1=NC=NC2=C1N=CN2[C@@H]1O[C@H](COP(=O)([O-])OP(=O)([O-])OP(=O)([O-])[O-])[C@@H](O)[C@H]1O
- H2O (WATER; mnx:WATER), H2O, charge 0, SMILES [H]O[H]
EC numbers: 3.6.3.1 (Transferred entry: 7.6.2.1)

The same reaction in each source database:
- ModelSEED rxn18260 (Mg2+-ATPase; 3.6.3.1-RXN.ce.metaexp.CPD-8323_CPD-8323; ATP phosphohydrolase (phospholipid-flipping); aminophospholipid-transporting ATPase; flippase; phospholipid-translocating ATPase): H2O [inside] + ATP [inside] + 1-(9Z-hexadecenoyl)-2-(9Z,12Z,15Z-octadecatrienoyl)-sn-glycero-3-phospho-(1'-myo-inositol) [inside] = ADP [inside] + Phosphate [inside] + H+ [inside] + 1-(9Z-hexadecenoyl)-2-(9Z,12Z,15Z-octadecatrienoyl)-sn-glycero-3-phospho-(1'-myo-inositol) [outside]
